# Holoprosencephaly
Organism: Homo sapiens
Source: UniProt keyword, keyword

Members (11):
1. CDON, CNOT1, FGFR1, GLI2, PLCH1, PTCH1, SHH, SIX3, STAG2, TGIF1, ZIC2